Pathway: N(7)-methylguanine-tRNA biosynthesis
Organism: Listeria innocua serovar 6a (strain ATCC BAA-680 / CLIP 11262)

Class: tRNA modification

Member: tRNA (guanine-N(7)-)-methyltransferase, gene trmB (lin1656), UniProt Q92B94, EC 2.1.1.33
  guanosine(46) in tRNA + S-adenosyl-L-methionine = N(7)-methylguanosine(46) in tRNA + S-adenosyl-L-homocysteine [RHEA:42708]
  Function: Catalyzes the formation of N(7)-methylguanine at position 46 (m7G46) in tRNA.
  Evidence for the pathway: by sequence model
